Organism: Bacillus anthracis

Member: Capsule biosynthesis protein CapA, gene capA (pXO2-56), UniProt P19579
  Location: Cell membrane; Single-pass membrane protein
  Function: Essential for the synthesis of the polyglutamate capsule of B.anthracis which is one of the principal virulence factors during anthrax infection. May form a polyglutamyl synthetase complex together with proteins CapB and CapC.
Member: Capsule biosynthesis protein CapB, gene capB (pXO2-58), UniProt P19580
  Location: Cell membrane; Single-pass membrane protein
  Function: Essential for the synthesis of the polyglutamate capsule of B.anthracis which is one of the principal virulence factors during anthrax infection. May form a polyglutamyl synthetase complex together with proteins CapA and CapC.
Member: Capsule biosynthesis protein CapC, gene capC (pXO2-57), UniProt P19581
  Location: Cell membrane; Multi-pass membrane protein
  Function: Essential for the synthesis of the polyglutamate capsule of B.anthracis which is one of the principal virulence factors during anthrax infection. May form a polyglutamyl synthetase complex together with proteins CapA and CapB. CapC may be the endogenous acceptor of glutamyl residues.
Member: Capsule biosynthesis protein CapD proenzyme, gene capD (pXO2-55), UniProt Q51693, EC 2.3.2.-
  Function: Transpeptidase that cleaves the poly-gamma-D-glutamate capsule and catalyzes the formation of an amide bond with the side-chain amino group of meso-diaminopimelic acid (m-DAP) in the peptidoglycan scaffold (PubMed:19017271). Degradation of the high-molecular weight capsule (H-capsule) to the lower-molecular weight capsule (L-capsule), which is released from the bacterial cell surface. The production of L-capsule is essential to mediate escape from host defenses.

Pathway: capsule polysaccharide biosynthesis (capsule biogenesis) in Bacillus anthracis.
